L-asparagine transporter (L-asparagine permease, ansP, UniProt P77610)

Organism: Escherichia coli K-12

Function:
Involved in transport. Specific function unknown.

Transport:
L-Asparagine: Periplasmic Space => Cytosol; Hydrogen Ion: Periplasmic Space => Cytosol (Active); transporter in Inner Membrane